Coenzyme A biosynthesis in Desulforamulus reducens (strain ATCC BAA-1160 / DSM 100696 / MI-1) (Desulfotomaculum reducens)

Class: Cofactor biosynthesis

Sub-pathway: CoA from (R)-pantothenate
Step 4 of 5: Phosphopantetheine adenylyltransferase, gene coaD (Dred_2084), UniProt A4J698, EC 2.7.7.3
  (R)-4'-phosphopantetheine + ATP + H(+) = 3'-dephospho-CoA + diphosphate [RHEA:19801]
  Cofactors: Mg(2+)
  Location: Cytoplasm
  Function: Reversibly transfers an adenylyl group from ATP to 4'-phosphopantetheine, yielding dephospho-CoA (dPCoA) and pyrophosphate.
  Evidence for the pathway: by sequence model
